Organism: Homo sapiens

Receptors in cell-cell communication lists:
- TMEM123 (Porimin): listed by Cellinker (via LIANA), NicheNet v2

Ligand: LRRN2
Protein name: Leucine-rich repeat neuronal protein 2